Schema of the migratory modes of the excitatory neurons during neocortical development and molecular mechanisms downstream of Reelin signaling that control neuronal migration
Control of Neuronal Migration and Aggregation by Reelin Signaling in the Developing Cerebral Cortex. Yuki Hirota, et al. Front Cell Dev Biol. 2017;5:40. PMC5410752, F1

Schema of the migratory modes of the excitatory neurons during neocortical development and molecular mechanisms downstream of Reelin signaling that control neuronal migration. In the early developmental stages (Left), neurons generated from the radial glial cells undergo somal translocation, in which they extend processes to the MZ and shorten their leading processes to move their cell bodies to their final positions just beneath the MZ. During somal translocation, nectin-mediated activation of N-cadherin promotes cellular interaction between the neurons and the CR cells. In addition, n-cofilin expressed in the migrating neurons promotes anchoring of the leading processes to the MZ. N-cadherin also stabilizes the leading processes of the migrating neurons elongating into the MZ. In the later stages (Right), the neurons sequentially change their migratory modes. First, in the MAZ, they exhibit multipolar migration, in which they extend and retract multiple processes dynamically while their somata wander. Multipolar cells then transform into a bipolar morphology. Reelin signaling controls the multipolar-to-bipolar transition via the Rap1/N-cadherin pathway. N-cofilin-mediated regulation of the actin cytoskeleton is involved in the radial migration of the neurons in the IZ. Bipolar neurons show locomotion, in which they directionally migrate in the IZ and CP using radial glial fibers as the scaffold. Finally, when they arrive at the outermost region of the CP, they switch to the terminal translocation mode, in which the somata move rapidly in a radial glia-independent manner to just beneath the MZ to complete migration. N-cadherin promotes neuronal accumulation in the PCZ. Reelin signaling activates integrin α5β1 in the migrating neurons, causing them to adhere to the fibronectin localized in the MZ. LIMK1/n-cofilin and integrin α5β1/fibronectin promote anchoring of the leading processes to the MZ.

Automatic matches of the figure's words to Homo sapiens gene names (unchecked): CDH2, CP, MAZ
